Organism: Homo sapiens
General function: Involved in G-protein coupled receptor protein signaling pathway
Domains: 7tm_1 (PF00001)

Associated metabolites:
LysoPA(0:0/16:0); LysoPA(0:0/18:0); LysoPA(0:0/18:1(9Z)); LysoPA(0:0/18:2(9Z,12Z)); LysoPA(16:0/0:0); LysoPA(18:0/0:0); LysoPA(18:1(9Z)/0:0); LysoPA(18:2(9Z,12Z)/0:0); LysoPA(O-18:0/0:0); LysoPA(P-16:0/0:0)

Gene Ontology:
Component: cell part; membrane part; intrinsic to membrane; integral to membrane
Function: molecular transducer activity; signal transducer activity; receptor activity; transmembrane receptor activity; g-protein coupled receptor activity; bioactive lipid receptor activity; lysosphingolipid and lysophosphatidic acid receptor activity
Process: signaling; signaling pathway; cell surface receptor linked signaling pathway; g-protein coupled receptor protein signaling pathway

Protein: Lysophosphatidic acid receptor 1 (gene LPAR1, UniProt B1AP63, HMDBP10980, locus 9q31.3)